4-hydroxycoumarin
Rattus norvegicus, Comparative Toxicogenomics Database, MeSH C068805

Interactions in context:
- UGT1A6 gene polymorphism affects the metabolism of 4-hydroxycoumarin (PMID 9429234)
- UGT1A6 protein results in increased metabolism of 4-hydroxycoumarin (PMID 9429234)
